Category: class c glutamate amino acid
Organism: Homo sapiens
Source: GPCRdb, functional category of intercellular communication
Parent category: receptor

Members (10):
1. GABBR1, GABBR2, GRM1, GRM2, GRM3, GRM4, GRM5, GRM6, GRM7, GRM8